Advances in RNA-Silencing-Related Resistance against Viruses in Potato
Advances in RNA-Silencing-Related Resistance against Viruses in Potato. Lili Jiang, et al. Genes (Basel). 2022 May;13(5):731. PMC9141481, F1

Antiviral RNA silencing pathway in plants. (a) The antiviral siRNA pathway. First, the dsRNA structures of viral RNAs are processed by Dicer-like proteins into several siRNA fragments. The guide strand of siRNA (orange) can assemble into functional siRISC, and the passenger strand (purple) is ejected and degraded. All the forms of siRISC contain siRNA bound to an AGO protein. Target RNAs are then recognized by base pairing, and the siRNA populations that engage a target can be amplified by the action of RdRP enzymes, strengthening and perpetuating the silencing response. (b) The antiviral miRNA pathway. Primary miRNA (pri-RNA), produced from MIR genes by RNA Pol II, is diced into pre-miRNA by DCL1. Pre-miRNA is further processed by DCL1 and other accessory proteins into duplex miRNA, which is methylated by HEN1 into mature miRNA duplex and transported to the cytoplasm. The guide strand of mature miRNA associates with RISC that consists of AGO1. (c) The antiviral amiRNA pathway. The amiRNA transgene expresses a monocistronic MIRNA precursor sequentially processed into an amiRNA targeting a single site in a single viral RNA, and the consequent steps are same as the antiviral miRNA pathway. Several studies have revealed the efficiency of RNA silencing in controlling viral diseases in potato.
